Clothianidin
KEGG compound C18508

Properties
- Formula: C6H8ClN5O2S
- Exact mass: 249.0087
- Mol weight: 249.68

Classification
- Pesticides > Pesticides > Insecticides > Neonicotinoid insecticides

Cross-references
- CAS: 210880-92-5
- PubChem: 124489182
- PDB-CCD: CT4[PDBj]
